Receptor: BMP4
Organism: Homo sapiens
Protein name: Bone morphogenetic protein 4

Ligands in cell-cell communication lists:
- BMP3 (Bone morphogenetic protein 3): listed by OmniPath ligrecextra; inhibition
- CHRD (Chordin): listed by OmniPath ligrecextra; inhibition
- GREM1 (Gremlin-1): listed by OmniPath ligrecextra; inhibition
- GREM2 (Gremlin-2): listed by OmniPath ligrecextra; PMID 15039429
- LEFTY1 (Left-right determination factor 1): listed by OmniPath ligrecextra; inhibition
- LEFTY2 (Left-right determination factor 2): listed by OmniPath ligrecextra; inhibition
- NBL1 (Neuroblastoma suppressor of tumorigenicity 1): listed by OmniPath ligrecextra; inhibition
- NOG (Noggin): listed by OmniPath ligrecextra; inhibition; PMID 10657699, 11706034, 12700180